Equation: 3-D-glucuronosyl-N(2),6-disulfo-beta-D-glucosamine + H2O = N(2),6-disulfo-D-glucosamine + D-glucuronate
Left side:
- 3-D-glucuronosyl-N(2),6-disulfo-beta-D-glucosamine [3-D-glucuronosyl-N2,6-disulfonato-β-D-glucosamine(3−)]: CHEBI:58150; formula C12H18NO17S2, charge -3; SMILES O=C([O-])[C@H]1OC(O[C@H]2[C@H](O)[C@@H](COS(=O)(=O)[O-])O[C@@H](O)[C@@H]2NS(=O)(=O)[O-])[C@H](O)[C@@H](O)[C@@H]1O
- H2O [water]: CHEBI:15377; formula H2O, charge 0; SMILES O
Right side:
- N(2),6-disulfo-D-glucosamine [2-N,6-O-disulfonato-D-glucosamine(2−)]: CHEBI:58102; formula C6H11NO11S2, charge -2; SMILES O=C[C@H](NS(=O)(=O)[O-])[C@@H](O)[C@H](O)[C@H](O)COS(=O)(=O)[O-]
- D-glucuronate [D-glucopyranuronate]: CHEBI:58720; formula C6H9O7, charge -1; SMILES O=C([O-])[C@H]1OC(O)[C@H](O)[C@@H](O)[C@@H]1O
Reaction SMILES (left to right): O=C([O-])[C@H]1OC(O[C@H]2[C@H](O)[C@@H](COS(=O)(=O)[O-])O[C@@H](O)[C@@H]2NS(=O)(=O)[O-])[C@H](O)[C@@H](O)[C@@H]1O.[H]O[H]>>[H]C(=O)[C@H](NS(=O)(=O)[O-])[C@@H](O)[C@H](O)[C@H](O)COS(=O)(=O)[O-].O=C([O-])[C@H]1OC(O)[C@H](O)[C@@H](O)[C@@H]1O
Status: approved, chemically balanced.

Literature: PMID:5785227

Enzyme classification: EC 3.2.1.56, glucuronosyl-disulfoglucosamine glucuronidase
Gene Ontology function: GO:0047404 glucuronosyl-disulfoglucosamine glucuronidase activity
Cross-references: MetaCyc RXN-16484; KEGG R04512
Rhea entry RHEA:15073.
